CYB5R2 (cytochrome b5 reductase 2)
Signalling relations curated in SPIKE. Organism: Homo sapiens.

- Interacts with: TRIP13 (Y2H) [PMID 16189514]; COIL (Y2H) [PMID 17145710]